cang er zi wan
Mus musculus, Comparative Toxicogenomics Database, MeSH C550144

Interactions in context:
- cang er zi wan affects the reaction [[Aluminum Hydroxide co-treated with Ovalbumin] affects the expression of EGFR mRNA] (PMID 36855022)
- cang er zi wan affects the reaction [[Aluminum Hydroxide co-treated with Ovalbumin] affects the expression of IL13 protein] (PMID 36855022)
- cang er zi wan affects the reaction [[Aluminum Hydroxide co-treated with Ovalbumin] affects the expression of IL4 protein] (PMID 36855022)
- cang er zi wan affects the reaction [[Aluminum Hydroxide co-treated with Ovalbumin] affects the expression of IL5 protein] (PMID 36855022)
- cang er zi wan affects the reaction [[Aluminum Hydroxide co-treated with Ovalbumin] affects the expression of MAPK3 mRNA] (PMID 36855022)
- cang er zi wan affects the reaction [[Aluminum Hydroxide co-treated with Ovalbumin] affects the expression of PTGS2 mRNA] (PMID 36855022)
